Organism: Saccharomyces cerevisiae S288C
Source: YeastPathways SGD 22.5

Steps:
1. 5-phospho-α-D-ribose 1-diphosphate + adenine => diphosphate + AMP (EC 2.4.2.7)
   enzyme: adenine phosphoribosyltransferase, encoded by APT2 (YDR441C)
   enzyme: adenine phosphoribosyltransferase, encoded by APT1 (YML022W); Km adenine 6 µM, 5-phospho-α-D-ribose 1-diphosphate 15 µM; evidence: experimental, PMID 9357956
2. H+ + H2O + adenine => ammonium + hypoxanthine (EC 3.5.4.2)
   enzyme: adenine aminohydrolase, encoded by AAH1 (YNL141W); evidence: computational, PMID 15189570
3. inosine + phosphate <=> α-D-ribose-1-phosphate + hypoxanthine (EC 2.4.2.1)
   enzyme: inosine phosphorylase, encoded by PNP1 (YLR209C); Km inosine 166 µM; kcat inosine 38 /s; evidence: experimental, PMID 11466296
4. 5-phospho-α-D-ribose 1-diphosphate + hypoxanthine => diphosphate + IMP (EC 2.4.2.8)
   enzyme: xanthine phosphoribosyl transferase, encoded by XPT1 (YJR133W)
   enzyme: hypoxanthine phosphoribosyltransferase, encoded by HPT1 (YDR399W); cofactors: Mg2+; Km hypoxanthine 23 µM, 5-phospho-α-D-ribose 1-diphosphate 50 µM; evidence: experimental, PMID 371963, 6170313
   follows step 2
5. adenosine + ATP => H+ + AMP + ADP (EC 2.7.1.20)
   enzyme: adenosine kinase, encoded by ADO1 (YJR105W)
6. H+ + AMP + H2O => IMP + ammonium (EC 3.5.4.17, 3.5.4.6)
   enzyme: AMD1, encoded by AMD1 (YML035C)
   follows step 1

Genes (8): APT2, APT1, AAH1, PNP1, XPT1, HPT1, ADO1, AMD1

The pathway described above is: salvage pathways of adenine, hypoxanthine and their nucleosides

Identifier: PWY3O-2220
Synonyms: previously called purine ribonucleotide/ribonucleoside metabolism
Pathway class: Nucleoside and Nucleotide Biosynthesis
Part of: superpathway of purine biosynthesis and salvage pathways
Linked pathways: IMP -> de novo biosynthesis of purine nucleotides
References: PMID 17052198, 1577682, 11223943, 15565584, 9864350, 10217799, 22419079

Summary:
In yeast and most eukaryotes, purine nucleotides levels are maintained via a combination of de novo synthesis and salvage pathways. The salvage pathways utilize purine bases and nucleosides taken up from the environment or formed from metabolism to synthesize purine nucleoside monophosphates. Compared to the de novo pathway, where 5-phosphoribosyl-1-pyrophosphate (PRPP) is converted to the adenylic/guanylic nucleotide precursor inosine 5-monophosphate (IMP) over many ATP-consuming steps, the salvage pathways synthesize IMP, GMP, and AMP directly from PRPP and a purine base via the action of purine phosphoribosyltransferases. There are three main phosphoribosyltransferases involved in purine salvage in S. cerevisiae: i) Hpt1p, which produces GMP and IMP from guanine and hypoxanthine, respectively; ii) Apt1p, which synthesizes AMP from adenine; and iii) Xpt1p, which synthesizes XMP from xanthine. XMP can be further converted to GMP via the GMP synthase Gua1p. The salvage pathways represent the preferred route of synthesis when purines are abundant in the growth medium. In S. cerevisiae, most of the ADE genes responsible for de novo synthesis of IMP and AMP are repressed by extracellular adenine, whereas extracellular guanine strongly represses the IMD genes responsible for the rate-limiting step of GMP synthesis.

References: [PMID 17052198][PMID 9864350][PMID 10217799][PMID 22419079]
